Pathway figure: In vivo metabolic pathway of Deg-AZM and in vitro investigations into the contribution of drug metabolizing enzymes and drug transporters in the drug interactions of Deg-AZM, a clinical-stage new transgelin agonist
Paper: The in vivo metabolic pathway of Deg-AZM and in vitro investigations into the contribution of drug metabolizing enzymes and drug transporters in the drug interactions of Deg-AZM, a clinical-stage new transgelin agonist. Xiaoting Gu, et al. Front Pharmacol. 2024;15(NA). PMC11750672, F1

Caption: Metabolic pathway analysis in rats after intragastric administration of Deg-AZM
